RPS5: pathway-derived functional interactions
Reactome functional interaction network. Organism: Homo sapiens.

RPS5 acts on [activation] BMS1, DCAF13, DDX47, DDX49, DDX52, DHX37, EMG1, FBL, IMP3, IMP4, KRR1, MPHOSPH10, NOC4L, NOL6, NOP14, NOP56, NOP58, PDCD11, PWP2, RCL1, RRP36, RRP7A, RRP9, SNU13, TBL3, UTP11, UTP14A, UTP18, UTP20, UTP25, UTP3, UTP6, WDR3, WDR36, WDR46.
RPS5 acts on [catalysis, same complex, shared input] EEF1A1, EIF2S1, EIF2S2, EIF2S3.
RPS5 acts on and is acted on by [catalysis, same complex, same reaction, shared input] RPS11, RPS13, RPS14, RPS15A, RPS16, RPS2, RPS23, RPS24, RPS27, RPS28, RPS3A, RPS6, RPS7, RPS8, RPS9.
RPS5 acts on and is acted on by [catalysis, same complex, shared input] FAU, RPL10, RPL10A, RPL11, RPL12, RPL13, RPL13A, RPL14, RPL15, RPL17, RPL18, RPL18A, RPL19, RPL21, RPL22, RPL23, RPL23A, RPL24, RPL26, RPL27, RPL27A, RPL28, RPL29, RPL3, RPL30, RPL31, RPL32, RPL34, RPL35, RPL35A, RPL36, RPL36A, RPL37, RPL37A, RPL38, RPL39, RPL4, RPL41, RPL5, RPL6, RPL7, RPL7A, RPL8, RPL9, RPLP0, RPLP1, RPLP2, RPS10, RPS12, RPS15, RPS17, RPS18, RPS19, RPS20, RPS21, RPS25, RPS26, RPS27A, RPS29, RPS3, RPS4X, RPS4Y1, RPSA, UBA52.
RPS5 is acted on by [activation, same complex, shared input] CSNK1D, CSNK1E.
RPS5 is acted on by [activation, shared input] EIF5.
RPS5 is acted on by [activation] BUD23, DNAJC3, GRSF1.
RPS5 is acted on by [catalysis, same complex, shared input] NOB1, SECISBP2.
RPS5 is acted on by [catalysis] SEC11A, SEC11C, SPCS1, SPCS2, SPCS3.
RPS5 is acted on by [expression control] MYC.
RPS5 is functionally linked, without direction, to [same complex, shared input] CASC3, DDOST, EEFSEC, EIF1AX, EIF3A, EIF3B, EIF3C, EIF3D, EIF3E, EIF3F, EIF3G, EIF3H, EIF3I, EIF3J, EIF3K, EIF3L, EIF3M, EIF4A1, EIF4A2, EIF4A3, EIF4B, EIF4E, EIF4G1, EIF4H, EIF5B, ETF1, GSPT1, GSPT2, IMPACT, MAGOH, MAGOHB, NCBP1, NCBP2, PABPC1, PPP2CA, PPP2R1A, PPP2R2A, RBM8A, RNPS1, RPN1, RPN2, SEC61B, SEC61G, SMG1, SMG5, SMG6, SMG7, SMG8, SMG9, SRP14, SRP19, SRP54, SRP68, SRP72, SRP9, SRPRA, SRPRB, SSR1, SSR2, SSR3, SSR4, TRAM1, UPF1, UPF2, UPF3A, UPF3B.
RPS5 is functionally linked, without direction, to [same complex] BYSL, EIF2AK4, GCN1, LTV1, PNO1, RIOK1, RIOK2, RPP14, RPP21, RPP25, RPP30, RPP38, RPP40, TSR1.
RPS5 is functionally linked, without direction, to [same reaction] FCF1, FTSJ3, HEATR1, NIP7, NOL11, RPS27L, UTP15, UTP4, WDR43, WDR75.
RPS5 is functionally linked, without direction, to [shared input] DCP1A, EEF2, PNRC2, RIOK3.